Target: MOB4
Organism: Homo sapiens
Identifier: Q9Y3A3
Protein name: MOB-like protein phocein

Regulation collected from pathway and interaction resources:
STK3 (Serine/threonine-protein kinase 3) activates MOB4 [HINT, Wang; PMID 19797269, 32707033]
STK11 (Serine/threonine-protein kinase STK11) acts on MOB4 [HPRD, PhosphoPoint, SPIKE; PMID 16169070]
FOXP3 (Forkhead box protein P3) regulates transcription of MOB4 [HTRIdb; PMID 20554955]
Binding partners, no direction known: ARHGEF15 [HPRD, SPIKE; PMID 16189514]; CCDC85B [HPRD, SPIKE; PMID 16189514]; CRMP1 [HPRD, SPIKE; PMID 16169070]; CTTNBP2NL [HINT, IntAct; PMID 18782753, 19156129]; EGLN2 [HPRD, SPIKE; PMID 16169070]; ELK1 [HPRD, SPIKE; PMID 16169070]; FADD [HPRD, SPIKE; PMID 16169070]; FBLN1 [HPRD, SPIKE; PMID 16169070, 17145710]; GDF9 [HPRD, SPIKE; PMID 16169070]; KIDINS220 [HPRD, SPIKE; PMID 16169070]; LRIF1 [HPRD, SPIKE; PMID 16169070]; MCC [HINT, SPIKE; PMID 17353931, 33961781, 17145710]; MCM2 [HPRD, SPIKE; PMID 16169070]; MED10 [HPRD, SPIKE; PMID 16169070, 17145710]; MED31 [HPRD, SPIKE; PMID 16169070]; MYL6 [HPRD, SPIKE; PMID 16169070]; MYO9B [HPRD, SPIKE; PMID 16169070]; PAICS [HPRD, SPIKE; PMID 16169070]; PLEKHM1 [HPRD, SPIKE; PMID 16169070]; PTPRS [HPRD, SPIKE; PMID 16169070]; RAPGEF2 [SPIKE; PMID 20936779]; SCMH1 [HPRD, SPIKE; PMID 16169070, 16713569]; SETDB1 [HPRD, SPIKE; PMID 16169070]; STK24 [HINT, IntAct, SPIKE; PMID 17353931, 18782753, 32707033, 17145710]; STRN [HINT, IntAct; PMID 18782753, 24366813, 26496610, 33961781]; STRN3 [HINT, IntAct; PMID 18782753, 24366813, 26496610, 33633399, 33961781]; THAP4 [HPRD, SPIKE; PMID 16169070]; TRAF3IP3 [HINT, IntAct, SPIKE; PMID 18782753, 33961781]; UBE2V2 [HPRD, SPIKE; PMID 16169070]

Intercellular roles and location: intracellular